Pathway figure: Simplified model summarizing the effect of OSRG on gene expression in the course of IAA-induced adventitious root formation in buckwheat hypocotyls
Paper: Stimulation of adventitious root formation by the oligosaccharin OSRG at the transcriptome level. Irina Larskaya, et al. Plant Signal Behav. 2020;15(1):1703503. PMC7012187, Figure 7
Possible Homo sapiens genes, matched automatically to the figure's text: PER1, RAB8A, RAB2A, RAB3A, RAB4A, RAB5A, RAB6A, RAB13, RAB27B, RAB5C, RAB7A, RAB33A, RAB9A, RAB36, RAB10, RAB40B, RAB32, RAB35, RAB31, RABL2B, RAB18, RAB38, RAB26, RAB9B, RAB14, RAB23, RAB8B, RAB24, RAB25, RAB22A, RAB1B, RAB33B, RAB40A, RAB40AL, RAB37, RAB7B, RAB41, RAB44, RAB1A, RAB3B, RAB5B, RAB27A, RAB11A, RAB29, RAB11B, RAB28, RAB3D, RABL2A, RAB21, RAB30, RAB6B, RAB4B, RAB39A, RAB20, RAB40C, RAB17, IFT22, RAB34, RAB6C, RAB2B, RAB42, RAB3C, RAB39B, RAB12, RABL3, RAB43, RAB15, RAB19, FGR, HPGDS, ROS1, ALKBH1, INPP5F, UPB1, DYNLL1, ARL14, CDKN2A, AR

Caption: Simplified model summarizing the effect of OSRG on gene expression in the course of IAA-induced adventitious root formation in buckwheat hypocotyls. Differentially expressed genes in IAA+OSRG compared to IAA samples are presented after 6 and 24 of treatment; upregulated genes (FC>2) are indicated in red and downregulated genes (FC<0.5), in blue; if a gene did not show DE but its product may play an important role in the examined processes or interactions with other genes (proteins) according to the literature, it is indicated in black. To designate the association of gene products with processes or other gene products, black arrows are used. If a positive or negative association is clear (based on the literature), it is designated by a red or blue arrows, respectively. Most of the designated genes and their products are discussed in the manuscript. OSRG cannot pass through the plasma membrane as such, but it can affect targets associated with ROS and IAA regulatory modes. The ROS mode is more active at the early stage of the response (6 h). The ROS mode comprises cell wall peroxidases, RBOH, and others. Both of these modes could be associated with the changes in cell wall components. One of the types of targets that could be involved in the intracellular modulation of both ROS and auxin action is the glutathione transferases (GST). OSRG is suggested to affect the PIN distribution and, as a result, the auxin signaling pathway (IAA mode). The important regulators whose activity can be modulated by OSRG include IAA3, IAA4, UPB1, and LBD41 at the early stage and IAA3, MYB77, HY5, C2H2, GL3, and BHL1 at the later stage. The presence of OSRG increases the number of IAA-induced adventitious roots (ARs).
